EFNB3: pathway-derived functional interactions
Reactome functional interaction network. Organism: Homo sapiens.

EFNB3 acts on [activation, catalysis, same complex, shared input] RAC1.
EFNB3 acts on [activation, same complex, shared input] PAK1.
EFNB3 acts on [activation] CDC42, CRK, HRAS, KRAS, MAP2K1, NRAS, RRAS, SYNJ1.
EFNB3 acts on [catalysis, same complex, shared input] GIT1.
EFNB3 acts on [catalysis] MYL12A.
EFNB3 is acted on by [catalysis] MMP2, MMP9.
EFNB3 is functionally linked, without direction, to [same complex, shared input] AP2A1, AP2A2, AP2B1, AP2M1, AP2S1, ARHGEF7, DNM1, EPHB1, EPHB2, EPHB3, EPHB4, EPHB6, FYN, GRB2, GRB7, ITSN1, KALRN, NCK2, PAK3, PXN, RASA1, SDCBP, SHC1, SRC, WASL.
EFNB3 is functionally linked, without direction, to [shared input] EFNA1, EFNA2, EFNA3, EFNA4, EFNA5, EFNB1, EFNB2, EPHA1, EPHA10, EPHA2, EPHA3, EPHA4, EPHA5, EPHA6, EPHA7, EPHA8.